Organism: Aspergillus oryzae RIB40
Core enzymes: none

Genes, in cluster order
- npaA (AO090038000030; XP_001825020.1; 649 aa, +): FAD-dependent monooxygenase NpaA
- npaB (AO090038000029; XP_001825019.1; 146 aa, -): decarboxylase NpaB

References: PMID 38588324, doi:10.1101/2024.02.22.581660

The cluster makes 3-nitropropanoic acid (FunBGCs FBGC00698).